SynGO synapse annotation of Elavl4
GO-CAM causal activity model. Organism: Rattus norvegicus.
Rationale: Fig. 5: HuD (ELAVL4) co-localises with Bdnf mRNA in hippocampal cultures transfected with recombinant GFP-mHuD at 14 DIV and stained using antisense probe against Bdnf. Furthermore knock-down of endogenous HuD in rat hippocampal cultures blocked the ability of PKC activation to increase dendritic translation of mRNAs with the long Bdnf 3' UTR. 28/5/2018 Pim - Accepted in SynGO because BDNF is a synaptically active compound: "Brain-derived neurotrophic factor (BDNF) is an important molecule involved in learning and memory in the adult brain, with demonstrated roles in regulating synaptic plasticity [1-3]. ". Experimental description: Sprague Dawley rats, both male and females

Annotated activities:
1. activity of Elavl4 [PMID 25692578]
   part of: regulation of translation at postsynapse (occurs in glutamatergic synapse (part of hippocampal formation)) [PMID 25692578]

Gene products: Elavl4